Pathway: Virion - Coronavirus
KEGG reference pathway map03262
Class: Genetic Information Processing > Information processing in viruses

[Orthologs on the map]
  angiotensin-converting enzyme 2 (ACE2, ACEH, K09708) [EC 3.4.17.23]: human ACE2
  SARS coronavirus nucleocapsid protein (N, K24106)
  SARS coronavirus membrane protein (M, K24150)
  SARS coronavirus envelope small membrane protein (E, K24151)
  SARS coronavirus spike glycoprotein (S, K24152)
  SARS coronavirus accessory protein 3a (3a, K24579)
  SARS coronavirus accessory protein 6 (K24580)
  SARS coronavirus accessory protein 7a (7a, K24581)
  SARS coronavirus accessory protein 7b (7b, K24582)
  SARS coronavirus accessory protein 8 (K24583)
  SARS coronavirus accessory protein 10 (K24584)
  SARS coronavirus spike protein S1 (S1, K25001)
  SARS coronavirus spike protein S2 (S2, K25002)
  SARS coronavirus host translation inhibitor nsp1 (nsp1, K25011)
  SARS coronavirus non-structural protein 2 (nsp2, K25012)
  SARS coronavirus non-structural protein 3 (nsp3, K25013) [EC 3.4.19.12]
  SARS coronavirus non-structural protein 4 (nsp4, K25014)
  SARS coronavirus 3C-like proteinase (nsp5, K25015) [EC 3.4.22.69]
  SARS coronavirus non-structural protein 6 (nsp6, K25016)
  SARS coronavirus non-structural protein 7 (nsp7, K25017)
  SARS coronavirus non-structural protein 8 (nsp8, K25018)
  SARS coronavirus non-structural protein 9 (nsp9, K25019)
  SARS coronavirus non-structural protein 10 (nsp10, K25020)
  Coronaviridae RNA-directed RNA polymerase (nsp12, K25021) [EC 2.7.7.48]
  SARS coronavirus helicase (nsp13, K25022) [EC 5.6.2.5]
  SARS coronavirus proofreading exoribonuclease (nsp14, K25023) [EC 3.1.13.-]
  SARS coronavirus uridylate-specific endoribonuclease (nsp15, K25024)
  SARS coronavirus 2'-O-methyltransferase (nsp16, K25025) [EC 2.1.1.-]

[Related pathways]
  Coronavirus disease (map05171)

[Cross-references]
  PDB: 7VGR 5X29 6VYO 6VYB

[References]
  Walls AC et al. Structure, Function, and Antigenicity of the SARS-CoV-2 Spike Glycoprotein. Cell 181:281-292.e6 (2020) doi:10.1016/j.cell.2020.02.058
  Surya W et al. Structural model of the SARS coronavirus E channel in LMPG micelles. Biochim Biophys Acta Biomembr 1860:1309-1317 (2018) doi:10.1016/j.bbamem.2018.02.017
  Yao H et al. Molecular Architecture of the SARS-CoV-2 Virus. Cell 183:730-738.e13 (2020) doi:10.1016/j.cell.2020.09.018
  Gui M et al. Electron microscopy studies of the coronavirus ribonucleoprotein complex. Protein Cell 8:219-224 (2017) doi:10.1007/s13238-016-0352-8
  Chang CK et al. The SARS coronavirus nucleocapsid protein--forms and functions. Antiviral Res 103:39-50 (2014) doi:10.1016/j.antiviral.2013.12.009
  PubMed ids linked to this entry: 24418573, 28044277, 29474890, 32155444, 32979942
